Reaction: hydrogencarbonate (MNXM1094693) [side 1] + glycocholate (MNXM1371202) [side 2] + Glutathionyl-leuc4 (MNXM162246) [side 1] = hydrogencarbonate (MNXM1094693) [side 2] + glycocholate (MNXM1371202) [side 1] + Glutathionyl-leuc4 (MNXM162246) [side 2]
Mass and charge balanced. Transport between compartments.

The same reaction in each source database:
- BiGG: Bicarbonate [extracellular] + Glycocholate [cytosol] + Glutathionyl-leuc4 [extracellular] = Bicarbonate [cytosol] + Glycocholate [extracellular] + Glutathionyl-leuc4 [cytosol]

Names: Resistance-Nodulation-Cell Division (RND)
EC numbers: 2.A.60.1.14
Source identifiers: BiGG r2154
MetaNetX MNXR106051
